Nme8 (MGI:MGI:1920662)
Organism: Mus musculus
Type: Gene Ontology causal activity model

Annotated activities:
- Nme8 acts causally upstream of or within flagellated sperm motility (occurs in sperm) [genetic interaction: PMID 23707457]
- Nme8 acts causally upstream of or within cellular response to reactive oxygen species (occurs in sperm) [genetic interaction: PMID 23707457]
Other statements:
- Nme8 (located in sperm cytoplasmic droplet (part of sperm)) [direct assay: PMID 12909633]
- Nme8 (located in sperm fibrous sheath) [sequence orthology: GO_REF:0000008]
- Nme8 (located in sperm principal piece (part of sperm)) [direct assay: PMID 12909633]